Pathway figure: NO activates sGC, and produced cGMP regulates PKG, PDE2, PDE3, and/or protein phosphatase (PPase)
Paper: A Combined Approach Using Patch-Clamp Study and Computer Simulation Study for Understanding Long QT Syndrome and TdP in Women. Tetsushi Furukawa, et al. Curr Cardiol Rev. 2008 Nov;4(4):244-250. PMC2801855, F2

Caption: NO activates sGC, and produced cGMP regulates PKG, PDE2, PDE3, and/or protein phosphatase (PPase). NO also induces protein s-nitrosylation. ICa,L suppression by progesterone is via the sGC/cGMP pathway, while IKs activation is via the protein s-nitrosylation. Inset shows the antagonistic action between cAMP and cGMP for ICa,L regulation. It has been reported that in rabbit and frog ventricular myocytes, it occurs at the PDE2 level, while in guinea-pig and rat ventricular myocytes, it occurs at the PKG level []. The inhibition of PDE3 by cGMP and the activation of PPase by cGMP/PKG signaling pathway may also be involved.
